Results from single pathway sets
GSA-PCA: gene set generation by principal component analysis of the Laplacian matrix of a metabolic network. Dan Jacobson, et al. BMC Bioinformatics. 2012;13:197-197. PMC3626710, F5

Candidate Homo sapiens genes, from OCR of the figure and alias matching: ARG1, FBP1, TPI1, ARG2, AAT1, AAT2, PGM1, PCM1, CBR1, GALT, PGM2, PGM3, GAB1, BST1
